MNXR102035: 5'-nucleotidase (dTMP)

Reaction: dTMP + H2O = thymidine + phosphate
Mass and charge balanced.
Compounds:
- dTMP (MNXM257; chebi:63528), C10H13N2O8P, charge -2, SMILES CC1=CN([C@H]2C[C@H](O)[C@@H](COP(=O)([O-])[O-])O2)C(=O)NC1=O
- H2O (WATER; mnx:WATER), H2O, charge 0, SMILES [H]O[H]
- thymidine (MNXM420; chebi:17748), C10H14N2O5, charge 0, SMILES CC1=CN([C@H]2C[C@H](O)[C@@H](CO)O2)C(=O)NC1=O
- phosphate (MNXM9; chebi:43474), HO4P, charge -2, SMILES [H]OP(=O)([O-])[O-]
EC numbers: 3.1.3; 3.1.3.-; 3.1.3.31 (Deleted entry); 3.1.3.35 (thymidylate 5'-phosphatase); 3.1.3.5 (5'-nucleotidase); 3.1.3.89 (5'-deoxynucleotidase)

The same reaction in each source database:
- BiGG NTD5 (5'-nucleotidase (dTMP)): Phosphate + Thymidine C10H14N2O5 = DTMP C10H13N2O8P + H2O H2O
- BiGG NTD5l (5'-nucleotidase (dTMP), lysosomal): Phosphate + Thymidine C10H14N2O5 = DTMP C10H13N2O8P + H2O H2O
- BiGG NTD5m (5'-nucleotidase (dTMP), mitochondrial): Phosphate + Thymidine C10H14N2O5 = H2O H2O + DTMP C10H13N2O8P
- BiGG NTD5pp (5'-nucleotidase (dTMP)): Phosphate + Thymidine C10H14N2O5 = DTMP C10H13N2O8P + H2O H2O
- KEGG R01569 (thymidylate 5'-phosphohydrolase): dTMP + H2O <=> Thymidine + Orthophosphate
- MetaCyc THYMIDYLATE-5-PHOSPHATASE-RXN: H2O + dTMP => phosphate + thymidine
- Rhea 11080: dTMP + H2O = thymidine + phosphate
- SABIO-RK 479: H2O + dTMP = Phosphate + Thymidine
- ModelSEED rxn01145 (Thymidylate 5'-phosphohydrolase; 5'-nucleotidase (dTMP); R01569; dTMPase; deoxythymidylate 5'-nucleotidase; deoxythymidylate phosphohydrolase; deoxythymidylic 5'-nucleotidase; dtmp nucleotidase; thymidylate 5'-nucleotidase; thymidylate 5'-phosphatase; thymidylate 5'-phosphohydrolase; thymidylate nucleotidase): H2O + dTMP = Phosphate + Thymidine
- ModelSEED rxn29955 (5'-nucleotidase (dTMP); NTD5pp; Thymidylate 5'-phosphohydrolase; dTMPase; deoxythymidylate 5'-nucleotidase; deoxythymidylate phosphohydrolase; deoxythymidylic 5'-nucleotidase; dtmp nucleotidase; thymidylate 5'-nucleotidase; thymidylate 5'-phosphatase; thymidylate 5'-phosphohydrolase; thymidylate nucleotidase): H2O + dTMP = Phosphate + Thymidine
- VMH NTD5: Water + dTMP => hydrogenphosphate + Thymidine
- VMH NTD5l: Water + dTMP => hydrogenphosphate + Thymidine
- VMH NTD5m: Water + dTMP => hydrogenphosphate + Thymidine
